Relations between molecules in a Homo sapiens pathway from INOH.
The pairs below are inferred automatically from reactions and complexes. Any citations are for those, not for the pair itself. Where INOH names a whole class, such as kinases, every member is listed, tested or not.

Each of Pyruvic acid, (R)-Lactic acid is consumed under control of LDHD.
Pyruvic acid is used to produce (R)-Lactic acid.
(R)-Lactic acid is used to produce Pyruvic acid.
LDHD controls production of (R)-Lactic acid, Pyruvic acid.

Genes (1): LDHD
Small molecules (2): (R)-Lactic acid; Pyruvic acid

Pathway: NAD+ + (R)-Lactic acid = NADH + Pyruvic acid ( Glycolysis and Gluconeogenesis )